Automatic matches of the figure's words to Homo sapiens gene names (unchecked): SNAP29, ATG4B, HOXA9, SLC7A11, ASNS, GPT2, CBS, FTH1, ULK1, FOXC1, RIPK3, HIF1A, JUN, GLI2, GLI1, MLKL, YBX1

Caption: Schematic of the role of O-GlcNAcylation in cholangiocarcinoma-relevant programmed cell death and tumor-associated inflammation pathways. Hh signaling which exhibits a positive feed-forward association with OGT and/or O-GlcNAcylation is shown in red. Figure constructed using BioRender (biorender.com/). Hh, hedgehog; OGT, O-GlcNAc transferase; ATG, autophagy-related protein; ULK1, Unc-51-like kinase 1; SNAP-29, synaptosome associated protein 29; SLC7A11, solute carrier family 7 member 11; GSH, glutathione; ASNS, asparagine synthetase; GPT2, glutamate pyruvate transaminase 2; CBS, cystathionine β-synthase; FTH1, ferritin heavy chain 1; RIPK, receptor-interacting protein kinase; MLKL, mixed lineage kinase domain like pseudokinase; YBX-1, Y-box binding protein 1; CAF, cancer-associated fibroblast; GLI, glioma-associated oncogene homolog
Paper: O-GlcNAcylation as an emerging molecular target for cholangiocarcinoma therapy (Review). Purin Charoensuksai, et al. Oncol Rep. 2025 Oct;54(4). PMC12308815, F5
Pathway figure: The role of O-GlcNAcylation in cholangiocarcinoma-relevant programmed cell death and tumor-associated inflammation pathways
